Selenocysteinyl-tRNA(Sec) biosynthesis in Corynebacterium kroppenstedtii (strain DSM 44385 / JCM 11950 / CIP 105744 / CCUG 35717)

Class: Aminoacyl-tRNA biosynthesis

Sub-pathway: L-seryl-tRNA(Sec) from L-serine and tRNA(Sec)
Step 1 of 1: Serine--tRNA ligase, gene serS (ckrop_0214), UniProt C4LGQ1, EC 6.1.1.11
  tRNA(Ser) + L-serine + ATP = L-seryl-tRNA(Ser) + AMP + diphosphate + H(+) [RHEA:12292]
  tRNA(Sec) + L-serine + ATP = L-seryl-tRNA(Sec) + AMP + diphosphate + H(+) [RHEA:42580]
  Location: Cytoplasm
  Function: Catalyzes the attachment of serine to tRNA(Ser). Is also able to aminoacylate tRNA(Sec) with serine, to form the misacylated tRNA L-seryl-tRNA(Sec), which will be further converted into selenocysteinyl-tRNA(Sec).
  Evidence for the pathway: by sequence model
